A human disease entry

Pathogens:
Ochrobactrum anthropi

Name of this disease: Ochrobactrum anthropi infection
KEGG disease H01144
Category: Bacterial infectious disease

Ochrobactrum anthropi is a ubiquitous oxidase-producing gram-negative bacillus. The pathogen is recognized increasingly as a causative agent of central catheter-related infections, causing bloodstream infection in patients on hemodialysis.

Classification:
Genome-based classification of infectious diseases > Bacterial infections > Infections caused by alpha proteobacteria

Comment:
The pathogen usually displays resistance to commonly used broad-spectrum antimicrobial agents, including penicillins and cephalosporins.

References:
Daxboeck F et al. Ochrobactrum anthropi bloodstream infection complicating hemodialysis. Am J Kidney Dis 40:E17 (2002) doi:10.1053/ajkd.2002.35759
Shrishrimal K. Recurrent Ochrobactrum anthropi and Shewanella putrefaciens bloodstream infection complicating hemodialysis. Hemodial Int 16:113-5 (2012) doi:10.1111/j.1542-4758.2011.00586.x
